Regulator: nilutamide
Type: chemical
Organism: Homo sapiens
Identifier: CHEBI:7573

Targets:
1. nilutamide (chemical) down-regulates AR by chemical inhibition. Other